Adenosylcobalamin biosynthesis in Nitrosomonas eutropha (strain DSM 101675 / C91 / Nm57)

Class: Cofactor biosynthesis

Sub-pathway: precorrin-2 from uroporphyrinogen III
Step 1 of 1: Siroheme synthase, gene cysG (Neut_1002), UniProt Q0AHC1, EC 2.1.1.107, 1.3.1.76, 4.99.1.4
  uroporphyrinogen III + 2 S-adenosyl-L-methionine = precorrin-2 + 2 S-adenosyl-L-homocysteine + H(+) [RHEA:32459]
  precorrin-2 + NAD(+) = sirohydrochlorin + NADH + 2 H(+) [RHEA:15613]
  siroheme + 2 H(+) = sirohydrochlorin + Fe(2+) [RHEA:24360]
  Function: Multifunctional enzyme that catalyzes the SAM-dependent methylations of uroporphyrinogen III at position C-2 and C-7 to form precorrin-2 via precorrin-1. Then it catalyzes the NAD-dependent ring dehydrogenation of precorrin-2 to yield sirohydrochlorin. Finally, it catalyzes the ferrochelation of sirohydrochlorin to yield siroheme.
  Evidence for the pathway: by sequence model

Sub-pathway: sirohydrochlorin from precorrin-2
Step 1 of 1: Siroheme synthase, gene cysG (Neut_1002), UniProt Q0AHC1, EC 2.1.1.107, 1.3.1.76, 4.99.1.4
  uroporphyrinogen III + 2 S-adenosyl-L-methionine = precorrin-2 + 2 S-adenosyl-L-homocysteine + H(+) [RHEA:32459]
  precorrin-2 + NAD(+) = sirohydrochlorin + NADH + 2 H(+) [RHEA:15613]
  siroheme + 2 H(+) = sirohydrochlorin + Fe(2+) [RHEA:24360]
  Function: Multifunctional enzyme that catalyzes the SAM-dependent methylations of uroporphyrinogen III at position C-2 and C-7 to form precorrin-2 via precorrin-1. Then it catalyzes the NAD-dependent ring dehydrogenation of precorrin-2 to yield sirohydrochlorin. Finally, it catalyzes the ferrochelation of sirohydrochlorin to yield siroheme.
  Evidence for the pathway: by sequence model
